Reaction: sucrose:1,6-alpha-D-glucan 6-alpha-D-glucosyltransferase
KEGG reaction R02120

Equation
Sucrose + Dextran <=> D-Fructose + Dextran

Compounds
Sucrose (C00089, C12H22O11)
D-Fructose (C00095, C6H12O6)
Dextran (C00372, (C12H20O10)n)

Substrate-product pairs
Sucrose / D-Fructose (RC00028)

Pathways
Starch and sucrose metabolism (map00500)
Metabolic pathways (map01100)

Enzymes
sucrose---1,6-alpha-glucan 3(6)-alpha-glucosyltransferase (EC 2.4.1.125)
dextransucrase (EC 2.4.1.5)

Orthologs
dextransucrase (gtfB_C_D, K00689)

Comment
Same as: R06066

Cross-references
RHEA: 18828
